A KEGG ortholog group

Functional classification:
KEGG Orthology (KO) > Not Included in Pathway or Brite > Unclassified: metabolism > Enzymes with EC numbers
Enzymes > 3. Hydrolases > 3.5  Acting on carbon-nitrogen bonds, other than peptide bonds > 3.5.2  In cyclic amides > 3.5.2.6  beta-lactamase

This ortholog is beta-lactamase class B BlaB.
KEGG ortholog K24162
Symbol: blaBlaB
EC: 3.5.2.6

Cross-references:
COG: COG0491
GO: 0008800

References:
Rossolini GM et al. Characterization and sequence of the Chryseobacterium (Flavobacterium) meningosepticum carbapenemase: a new molecular class B beta-lactamase showing a broad substrate profile. Biochem J 332 ( Pt 1):145-52 (1998) PMID:9576862
